Pathway figure: TAA-specific CD8+ T cells often lack co-stimulation for an immune response against tumors
Paper: Targeting Transcriptional Regulators of CD8+ T Cell Dysfunction to Boost Anti-Tumor Immunity. Katherine A. Waugh, et al. Vaccines (Basel). 2015 Sep;3(3):771-802. PMC4586477, F2
Text mining of the figure suggests these Homo sapiens genes: CD28, CD86, CD80, CD4, SYK, LAT, GRB2, FYN, CSK, ZAP70, VAV1, CDC42, ITK, PAK1, FOS
Text mining of the figure suggests these Mus musculus genes: Cd28, Cd86, Cd80, ag, Cd4, Syk, Lat, Grb2, Fyn, Csk, Zap70, Vav1, Cdc42, Itk, Pak1, Arp, Fos

Caption: TAA-specific CD8+ T cells often lack co-stimulation for an immune response against tumors. CD28 signaling was reflected in a top canonical pathway predicted by genome-wide mRNA expression profiling to trend towards less activation in TAA-specific CD8+ T cells from the tumor compared to those in circulation (p-value of overlap = 3.2E-4, right-tailed Fisher Exact Test, z-score = −0.816). Many signaling pathways overlap between T cell subsets, so it is not surprising that a CD4+ T cell signaling pathway was associated with the gene expression of CD8+ T cells used to generate the figure above. Differential gene expression corresponding to molecules enriched in this pathway are outlined in purple with red fill representing overexpression and green fill representing decreased expression in T cells from the tumor relative to the periphery, and color intensity corresponds to the extent of expression difference. CD28 was predicted to be a key upstream regulator that is less active in TAA-specific CD8+ T cells from the tumor (p-value of overlap = 1.3E-5, right-tailed Fisher exact test, activation z-score = −0.696). CTLA-4 was also predicted to be an upstream regulator of differential gene expression (p-value of overlap = 9.7E-5, right-tailed Fisher exact test). Differentially-expressed genes and corresponding fold-changes have been previously published and were reanalyzed through the use of QIAGEN’s Ingenuity®Pathway Analysis (IPA®, QIAGEN, Redwood City, CA, USA, www.qiagen.com/ingenuity) []. Both direct and indirect relationships were assessed in the Ingenuity knowledge base reference set with a confidence threshold of previous experimental observation in T cells. Note: The connecting arrow between SHP and T cell activation was altered to a line to better reflect inhibition downstream of CTLA-4.
